Organism: Homo sapiens
EC: 2.7.11.1
Location: Membrane; Multi-pass membrane protein (Probable)
General function: Involved in ion channel activity
Specific function: Essential ion channel and serine/threonine-protein kinase. Divalent cation channel permeable to calcium and magnesium. Has a central role in magnesium ion homeostasis and in the regulation of anoxic neuronal cell death. The kinase activity is essential for the channel function. May be involved in a fundamental process that adjusts plasma membrane divalent cation fluxes according to the metabolic state of the cell. Phosphorylates annexin A1 (ANXA1)
Domains: Ion_trans (PF00520), Alpha_kinase (PF02816)

Associated metabolites:
Calcium; Magnesium; Adenosine triphosphate; ADP

Gene Ontology:
Component: membrane; cell part
Function: protein serine/threonine kinase activity; transmembrane transporter activity; substrate-specific transmembrane transporter activity; ion transmembrane transporter activity; protein kinase activity; ion channel activity; transporter activity; catalytic activity; binding; transferase activity; transferase activity, transferring phosphorus-containing groups; kinase activity; atp binding; adenyl ribonucleotide binding; nucleoside binding; purine nucleoside binding; adenyl nucleotide binding
Process: transmembrane transport; protein amino acid phosphorylation; ion transport; phosphorylation; transport; establishment of localization; phosphate metabolic process; phosphorus metabolic process; cellular metabolic process; metabolic process

References:
PMID 14702039, PMID 15489334, PMID 18669648, PMID 19413330, PMID 17344846, PMID 14976260, PMID 11385574, PMID 14594813, PMID 12887921, PMID 15485879, PMID 16051700

Protein: Transient receptor potential cation channel subfamily M member 7 (gene TRPM7, UniProt Q96QT4, HMDBP01520, locus 15q21); also called Channel-kinase 1, LTrpC-7, LTrpC7, Long transient receptor potential channel 7